A KEGG ortholog group

Pathways:
beta-Lactam resistance (map01501)

Modules:
Carbapenem resistance (M00851)

Functional classification:
KEGG Orthology (KO) > Brite Hierarchies > Protein families: signaling and cellular processes > Antimicrobial resistance genes
Enzymes > 3. Hydrolases > 3.5  Acting on carbon-nitrogen bonds, other than peptide bonds > 3.5.2  In cyclic amides > 3.5.2.6  beta-lactamase
Antimicrobial resistance genes > Gene variants > beta-Lactamase genes > Class D [MT]
Antimicrobial resistance: KEGG signatures [br01600.html] > Signature KOs for antimicrobial resistance

This ortholog is beta-lactamase class D OXA-24.
KEGG ortholog K18971
Symbol: blaOXA-24
EC: 3.5.2.6

Cross-references:
COG: COG2602
GO: 0008800 0008658

References:
Bou G et al. OXA-24, a novel class D beta-lactamase with carbapenemase activity in an Acinetobacter baumannii clinical strain. Antimicrob Agents Chemother 44:1556-61 (2000) doi:10.1128/AAC.44.6.1556-1561.2000
Heritier C et al. Genetic and functional analysis of the chromosome-encoded carbapenem-hydrolyzing oxacillinase OXA-40 of Acinetobacter baumannii. Antimicrob Agents Chemother 47:268-73 (2003) doi:10.1128/AAC.47.1.268-273.2003
